EC 1.1.1.195: cinnamyl-alcohol dehydrogenase (BRENDA) (part 1 of 7)
Synonyms: ADH, AdhA, alcohol dehydrogenase, AtCAD4, BdCAD1, Bmr6, Bradi3g06480, brown midrib6, Brown-midrib 1 protein, CAD, CAD 7/8, CAD1, CAD10, CAD11, CAD12, CAD13, CAD14, CAD15, CAD2, CAD3, CAD4, CAD5, CAD6, CAD7, CAD8, CAD9, CADH I, cinnamyl alcohol dehydrogenase, cinnamyl alcohol dehydrogenase 1, cinnamyl alcohol dehydrogenase 12, cinnamyl alcohol dehydrogenase 2, cinnamyl alcohol dehydrogenase 3, cinnamyl alcohol dehydrogenase 4, cinnamyl alcohol dehydrogenase 5, cinnamyl alcohol dehydrogenase 7, cinnamyl alcohol dehydrogenase 9, cinnamyl alcohol dehydrogenase C, cinnamyl alcohol dehydrogenases, CtCAD1, CtCAD2, CtCAD3, dehydrogenase, cinnamyl alcohol, FC1, FLEXIBLE CULM1, HcCAD1, HcCAD2, LlCAD2, LtuCAD1, More, Mt-CAD1, Mt-CAD2, PhCAD1, PhCAD2, PhCAD3, PhCAD4, PtoCAD1, PtoCAD12, PtoCAD2, PtoCAD3, PtoCAD5, PtoCAD6, PtoCAD7, PtoCAD8, PtoCAD9, ScAdh6p, TaCAD12
KEGG pathways: Aminobenzoate degradation; Biosynthesis of secondary metabolites; Butanoate metabolism; Geraniol degradation; Glycolysis / Gluconeogenesis; Microbial metabolism in diverse environments; Phenylpropanoid biosynthesis; Pyruvate metabolism
MetaCyc pathways: capsiconiate biosynthesis; geraniol and geranial biosynthesis; mandelate degradation I; phenylpropanoid biosynthesis; pyruvate fermentation to butanol I
BRENDA pathways: phenylpropanoid biosynthesis

Protein in Sorghum bicolor: CAD (A1ILL4) [Tsuruta 2007]; CAD (A1ILL4), SORBI_3002G195400 (C5XC49) (CAD (A1ILL4): isoform CAD2; SORBI_3002G195400 (C5XC49): isoform CAD4) [Sattler 2009]; CAD (A1ILL4), SORBI_3002G195400 (C5XC49) [Jun 2017]
Substrates and products in Sorghum bicolor: benzyl alcohol + NADP+ -> benzaldehyde + NADPH + H+ (CAD4 displays slight activity for benzoyl alcohol) [Sattler 2009]; benzyl alcohol + NADP+ <=> benzylaldehyde + NADPH + H+ (slight activity) [Sattler 2009]; coniferyl alcohol + NADP+ <=> coniferyl aldehyde + NADPH + H+ [Sattler 2009]; coniferyl alcohol + NADP+ -> coniferyl aldehyde + NADPH + H+ (Bmr6 displays significantly greater activity in comparison to CAD4. Activity of Bmr6 is 2.5- and 34fold higher than CAD4 for coniferyl and sinapyl aldehyde, respectively) [Sattler 2009]; coniferyl alcohol + NADP+ -> coniferyl aldehyde + NADPH + H+ (Bmr6 displays significantly greater activity in comparison to CAD4. Bmr6 activity is 2.2- and 2.6-fold greater respectively, when coumaryl and sinapyl alcohols are used as substrates. Activity of Bmr6 is 2.5- and 34fold higher than CAD4 for coniferyl and sinapyl aldehyde, respectively) [Sattler 2009]; coniferyl alcohol + NADP+ <=> coniferyl aldehyde + NADPH + H+ (Bmr6 activity is 2.2- and 2.6fold greater respectively, when coumaryl and sinapyl alcohols are used as substrates compared to coniferyl alcohol as a substrate) [Sattler 2009]; coniferyl aldehyde + NADPH + H+ <=> coniferyl alcohol + NADP+ (best substrate) [Sattler 2009]; coniferyl aldehyde + NADPH + H+ <=> coniferyl alcohol + NADP+ (Brm6 has higher activities for the coniferyl and sinapyl aldehydes in comparison to the corresponding alcohols) [Sattler 2009]; coumaryl alcohol + NADP+ <=> coumaryl aldehyde + NADPH + H+ [Sattler 2009]; coumaryl alcohol + NADP+ -> coumaryl aldehyde + NADPH + H+ (Bmr6 displays significantly greater activity in comparison to CAD4) [Sattler 2009]; coumaryl alcohol + NADP+ <=> coumaryl aldehyde + NADPH + H+ (Bmr6 activity is 2.2- and 2.6fold greater respectively, when coumaryl and sinapyl alcohols are used as substrates compared to coniferyl alcohol as a substrate) [Sattler 2009]; a C-to-T transition mutation is present in bmr6 but not in any wild-type sequence. This mutation changes amino acid 132 of the protein from Gln (CAG) to a stop codon (UAG). The bmr6 sequence encodes a predicted truncated protein that lacks the nucleotide binding (NADPH) and C-terminal catalytic domains, thus bmr6 is presumably a null allele. No activity with caffeoyl alcohol and benzoyl alcohol [Sattler 2009]; CAD4 expression is significantly increased in bmr6 and bmr6 bmr12 plants relative to the wild-type and bmr12, 5- and 2.5fold, respectively, which may highlight a compensatory mechanism for loss of CAD activity in bmr6. No activity with caffeoyl alcohol [Sattler 2009]
Substrates and products in Sorghum bicolor: sinapyl alcohol + NADP+ <=> sinapyl aldehyde + NADPH + H+ [Sattler 2009]; sinapyl alcohol + NADP+ -> sinapyl aldehyde + NADPH + H+ (Bmr6 displays significantly greater activity in comparison to CAD4) [Sattler 2009]; sinapyl alcohol + NADP+ <=> sinapyl aldehyde + NADPH + H+ (Bmr6 activity is 2.2- and 2.6fold greater respectively, when coumaryl and sinapyl alcohols are used as substrates compared to coniferyl alcohol as a substrate) [Sattler 2009]; sinapyl aldehyde + NADPH + H+ <=> sinapyl alcohol + NADP+ [Sattler 2009]; sinapyl aldehyde + NADPH + H+ <=> sinapyl alcohol + NADP+ (Brm6 has higher activities for the coniferyl and sinapyl aldehydes in comparison to the corresponding alcohols) [Sattler 2009]; 4-coumaryl aldehyde + NADPH + H+ -> 4-coumaryl alcohol + NADP+ [Jun 2017]; coniferyl aldehyde + NADPH + H+ -> coniferyl alcohol + NADP+ [Jun 2017]; sinapyl aldehyde + NADPH + H+ -> sinapyl alcohol + NADP+ [Jun 2017]
Cofactors in Sorghum bicolor: NADPH [Jun 2017]
Metals and ions in Sorghum bicolor: Zn2+ (dependent on) [Jun 2017]
Inhibitors (-) in Sorghum bicolor: 4-coumaryl aldehyde [Jun 2017]; coniferyl aldehyde [Jun 2017]; sinapyl aldehyde [Jun 2017]
Ki in Sorghum bicolor: 0.0121 mM for coniferyl aldehyde (isoform CAD4 mutant Y95V, at pH 6.5 and 30°C) [Jun 2017]; 0.0162 mM for coniferyl aldehyde (isoform CAD4 mutant L119W/G301F, at pH 6.5 and 30°C) [Jun 2017]; 0.0374 mM for sinapyl aldehyde (isoform CAD4 mutant Y95V, at pH 6.5 and 30°C) [Jun 2017]; 0.083 mM for sinapyl aldehyde (wild type isoform CAD2, at pH 6.5 and 30°C) [Jun 2017]; 0.099 mM for 4-coumaryl aldehyde (isoform CAD4 mutant G301F, at pH 6.5 and 30°C) [Jun 2017]; 0.118 mM for sinapyl aldehyde (wild type isoform CAD4, at pH 6.5 and 30°C) [Jun 2017]; 0.123 mM for coniferyl aldehyde (wild type isoform CAD2, at pH 6.5 and 30°C) [Jun 2017]; 0.16 mM for 4-coumaryl aldehyde (isoform CAD4 mutant L119W/G301F, at pH 6.5 and 30°C) [Jun 2017]; 0.295 mM for coniferyl aldehyde (isoform CAD4 mutant W58L, at pH 6.5 and 30°C) [Jun 2017]; 0.295 mM for coniferyl aldehyde (wild type isoform CAD4, at pH 6.5 and 30°C) [Jun 2017]; 0.427 mM for coniferyl aldehyde (isoform CAD4 mutant L119W, at pH 6.5 and 30°C) [Jun 2017]; 0.711 mM for coniferyl aldehyde (isoform CAD4 mutant G301F, at pH 6.5 and 30°C) [Jun 2017]; 1.056 mM for sinapyl aldehyde (isoform CAD4 mutant L119W, at pH 6.5 and 30°C) [Jun 2017]; 1.23 mM for sinapyl aldehyde (isoform CAD4 mutant G301F, at pH 6.5 and 30°C) [Jun 2017]; 1.39 mM for sinapyl aldehyde (isoform CAD4 mutant Y288P, at pH 6.5 and 30°C) [Jun 2017]; 1.455 mM for sinapyl aldehyde (isoform CAD4 mutant W58L, at pH 6.5 and 30°C) [Jun 2017]; 2.91 mM for sinapyl aldehyde (isoform CAD4 mutant A278V, at pH 6.5 and 30°C) [Jun 2017]; 4.17 mM for coniferyl aldehyde (isoform CAD4 mutant A278V, at pH 6.5 and 30°C) [Jun 2017]; 6.03 mM for coniferyl aldehyde (isoform CAD4 mutant Y288P, at pH 6.5 and 30°C) [Jun 2017]; 7.63 mM for 4-coumaryl aldehyde (isoform CAD4 mutant Y95V, at pH 6.5 and 30°C) [Jun 2017]; 10.02 mM for 4-coumaryl aldehyde (isoform CAD4 mutant W58L, at pH 6.5 and 30°C) [Jun 2017]; 20.59 mM for 4-coumaryl aldehyde (wild type isoform CAD4, at pH 6.5 and 30°C) [Jun 2017]; 31.92 mM for 4-coumaryl aldehyde (isoform CAD4 mutant A278V, at pH 6.5 and 30°C) [Jun 2017]; 32.67 mM for 4-coumaryl aldehyde (wild type isoform CAD2, at pH 6.5 and 30°C) [Jun 2017]; 68.08 mM for sinapyl aldehyde (isoform CAD4 mutant L119W/G301F, at pH 6.5 and 30°C) [Jun 2017]
KM in Sorghum bicolor: 0.0075 mM for coniferyl alcohol [Sattler 2009]; 0.0075 mM for coniferyl alcohol (pH 8.8, temperature not specified in the publication) [Sattler 2009]; 0.117 mM for coniferyl alcohol [Sattler 2009]; 0.117 mM for coniferyl alcohol (pH 8.8, temperature not specified in the publication) [Sattler 2009]; 0.0078 mM for sinapyl aldehyde (isoform CAD4 mutant Y288P, at pH 6.5 and 30°C) [Jun 2017]; 0.0104 mM for coniferyl aldehyde (isoform CAD4 mutant L119W, at pH 6.5 and 30°C) [Jun 2017]; 0.0168 mM for sinapyl aldehyde (isoform CAD4 mutant G301F, at pH 6.5 and 30°C) [Jun 2017]; 0.0214 mM for coniferyl aldehyde (isoform CAD4 mutant A278V, at pH 6.5 and 30°C) [Jun 2017]; 0.028 mM for coniferyl aldehyde (isoform CAD4 mutant L119W/G301F, at pH 6.5 and 30°C) [Jun 2017]; 0.033 mM for sinapyl aldehyde (wild type isoform CAD4, at pH 6.5 and 30°C) [Jun 2017]; 0.05976 mM for sinapyl aldehyde (wild type isoform CAD2, at pH 6.5 and 30°C) [Jun 2017]; 0.068 mM for coniferyl aldehyde (isoform CAD4 mutant Y95V, at pH 6.5 and 30°C) [Jun 2017]; 0.06975 mM for 4-coumaryl aldehyde (wild type isoform CAD2, at pH 6.5 and 30°C) [Jun 2017]; 0.0783 mM for sinapyl aldehyde (isoform CAD4 mutant L119W, at pH 6.5 and 30°C) [Jun 2017]; 0.0793 mM for sinapyl aldehyde (isoform CAD4 mutant A278V, at pH 6.5 and 30°C) [Jun 2017]; 0.0809 mM for 4-coumaryl aldehyde (isoform CAD4 mutant L119W/G301F, at pH 6.5 and 30°C) [Jun 2017]; 0.09518 mM for coniferyl aldehyde (wild type isoform CAD2, at pH 6.5 and 30°C) [Jun 2017]; 0.105 mM for sinapyl aldehyde (isoform CAD4 mutant L119W/G301F, at pH 6.5 and 30°C) [Jun 2017]; 0.112 mM for sinapyl aldehyde (isoform CAD4 mutant Y95V, at pH 6.5 and 30°C) [Jun 2017]; 0.233 mM for coniferyl aldehyde (wild type isoform CAD4, at pH 6.5 and 30°C) [Jun 2017]; 0.268 mM for 4-coumaryl aldehyde (isoform CAD4 mutant G301F, at pH 6.5 and 30°C) [Jun 2017]; 0.387 mM for coniferyl aldehyde (isoform CAD4 mutant Y288P, at pH 6.5 and 30°C) [Jun 2017]; 2.12 mM for 4-coumaryl aldehyde (isoform CAD4 mutant L119W, at pH 6.5 and 30°C) [Jun 2017]; 4.18 mM for 4-coumaryl aldehyde (isoform CAD4 mutant Y288P, at pH 6.5 and 30°C) [Jun 2017]; 4.63 mM for 4-coumaryl aldehyde (wild type isoform CAD4, at pH 6.5 and 30°C) [Jun 2017]; 5.52 mM for sinapyl aldehyde (isoform CAD4 mutant W58L, at pH 6.5 and 30°C) [Jun 2017]; 5.68 mM for coniferyl aldehyde (isoform CAD4 mutant G301F, at pH 6.5 and 30°C) [Jun 2017]; 6.88 mM for 4-coumaryl aldehyde (isoform CAD4 mutant Y95V, at pH 6.5 and 30°C) [Jun 2017]
KM in Sorghum bicolor: 7.1 mM for 4-coumaryl aldehyde (isoform CAD4 mutant W58L, at pH 6.5 and 30°C) [Jun 2017]; 7.97 mM for 4-coumaryl aldehyde (isoform CAD4 mutant A278V, at pH 6.5 and 30°C) [Jun 2017]; 9.17 mM for coniferyl aldehyde (isoform CAD4 mutant W58L, at pH 6.5 and 30°C) [Jun 2017]
kcat in Sorghum bicolor: 0.76 s-1 for coniferyl aldehyde (isoform CAD4 mutant A278V, at pH 6.5 and 30°C) [Jun 2017]; 1.05 s-1 for sinapyl aldehyde (isoform CAD4 mutant A278V, at pH 6.5 and 30°C) [Jun 2017]; 1.08 s-1 for 4-coumaryl aldehyde (isoform CAD4 mutant L119W, at pH 6.5 and 30°C) [Jun 2017]; 1.19 s-1 for 4-coumaryl aldehyde (isoform CAD4 mutant Y288P, at pH 6.5 and 30°C) [Jun 2017]; 1.59 s-1 for sinapyl aldehyde (isoform CAD4 mutant Y288P, at pH 6.5 and 30°C) [Jun 2017]; 2.17 s-1 for 4-coumaryl aldehyde (wild type isoform CAD4, at pH 6.5 and 30°C) [Jun 2017]; 2.33 s-1 for coniferyl aldehyde (isoform CAD4 mutant L119W, at pH 6.5 and 30°C) [Jun 2017]; 2.5 s-1 for sinapyl aldehyde (isoform CAD4 mutant W58L, at pH 6.5 and 30°C) [Jun 2017]; 3.03 s-1 for 4-coumaryl aldehyde (isoform CAD4 mutant A278V, at pH 6.5 and 30°C) [Jun 2017]; 3.27 s-1 for 4-coumaryl aldehyde (isoform CAD4 mutant W58L, at pH 6.5 and 30°C) [Jun 2017]; 3.32 s-1 for sinapyl aldehyde (isoform CAD4 mutant L119W, at pH 6.5 and 30°C) [Jun 2017]; 3.59 s-1 for 4-coumaryl aldehyde (isoform CAD4 mutant Y95V, at pH 6.5 and 30°C) [Jun 2017]; 3.68 s-1 for coniferyl aldehyde (isoform CAD4 mutant W58L, at pH 6.5 and 30°C) [Jun 2017]; 3.76 s-1 for coniferyl aldehyde (isoform CAD4 mutant Y288P, at pH 6.5 and 30°C) [Jun 2017]; 5.29 s-1 for sinapyl aldehyde (isoform CAD4 mutant G301F, at pH 6.5 and 30°C) [Jun 2017]; 9.26 s-1 for coniferyl aldehyde (isoform CAD4 mutant Y95V, at pH 6.5 and 30°C) [Jun 2017]; 9.5 s-1 for 4-coumaryl aldehyde (isoform CAD4 mutant G301F, at pH 6.5 and 30°C) [Jun 2017]; 11.93 s-1 for 4-coumaryl aldehyde (wild type isoform CAD2, at pH 6.5 and 30°C) [Jun 2017]; 12.54 s-1 for sinapyl aldehyde (wild type isoform CAD4, at pH 6.5 and 30°C) [Jun 2017]; 12.77 s-1 for coniferyl aldehyde (wild type isoform CAD2, at pH 6.5 and 30°C) [Jun 2017]; 18.98 s-1 for sinapyl aldehyde (isoform CAD4 mutant L119W/G301F, at pH 6.5 and 30°C) [Jun 2017]; 20.28 s-1 for coniferyl aldehyde (wild type isoform CAD4, at pH 6.5 and 30°C) [Jun 2017]; 25.83 s-1 for coniferyl aldehyde (isoform CAD4 mutant L119W/G301F, at pH 6.5 and 30°C) [Jun 2017]; 30.16 s-1 for 4-coumaryl aldehyde (isoform CAD4 mutant L119W/G301F, at pH 6.5 and 30°C) [Jun 2017]; 31.75 s-1 for sinapyl aldehyde (wild type isoform CAD2, at pH 6.5 and 30°C) [Jun 2017]; 39.97 s-1 for sinapyl aldehyde (isoform CAD4 mutant Y95V, at pH 6.5 and 30°C) [Jun 2017]; 71.57 s-1 for coniferyl aldehyde (isoform CAD4 mutant G301F, at pH 6.5 and 30°C) [Jun 2017]
kcat/KM in Sorghum bicolor: 0.28 mM-1 s-1 for 4-coumaryl aldehyde (isoform CAD4 mutant Y288P, at pH 6.5 and 30°C) [Jun 2017]; 0.38 mM-1 s-1 for 4-coumaryl aldehyde (isoform CAD4 mutant A278V, at pH 6.5 and 30°C) [Jun 2017]; 0.4 mM-1 s-1 for coniferyl aldehyde (isoform CAD4 mutant W58L, at pH 6.5 and 30°C) [Jun 2017]; 0.45 mM-1 s-1 for sinapyl aldehyde (isoform CAD4 mutant W58L, at pH 6.5 and 30°C) [Jun 2017]; 0.46 mM-1 s-1 for 4-coumaryl aldehyde (isoform CAD4 mutant W58L, at pH 6.5 and 30°C) [Jun 2017]; 0.47 mM-1 s-1 for 4-coumaryl aldehyde (wild type isoform CAD4, at pH 6.5 and 30°C) [Jun 2017]; 0.51 mM-1 s-1 for 4-coumaryl aldehyde (isoform CAD4 mutant L119W, at pH 6.5 and 30°C) [Jun 2017]; 0.52 mM-1 s-1 for 4-coumaryl aldehyde (isoform CAD4 mutant Y95V, at pH 6.5 and 30°C) [Jun 2017]; 10 mM-1 s-1 for sinapyl aldehyde (isoform CAD4 mutant A278V, at pH 6.5 and 30°C) [Jun 2017]; 10 mM-1 s-1 for coniferyl aldehyde (isoform CAD4 mutant G301F, at pH 6.5 and 30°C) [Jun 2017]; 10 mM-1 s-1 for coniferyl aldehyde (isoform CAD4 mutant Y288P, at pH 6.5 and 30°C) [Jun 2017]; 40 mM-1 s-1 for coniferyl aldehyde (isoform CAD4 mutant A278V, at pH 6.5 and 30°C) [Jun 2017]; 40 mM-1 s-1 for 4-coumaryl aldehyde (isoform CAD4 mutant G301F, at pH 6.5 and 30°C) [Jun 2017]; 40 mM-1 s-1 for sinapyl aldehyde (isoform CAD4 mutant L119W, at pH 6.5 and 30°C) [Jun 2017]; 90 mM-1 s-1 for coniferyl aldehyde (wild type isoform CAD4, at pH 6.5 and 30°C) [Jun 2017]; 130 mM-1 s-1 for coniferyl aldehyde (wild type isoform CAD2, at pH 6.5 and 30°C) [Jun 2017]; 140 mM-1 s-1 for coniferyl aldehyde (isoform CAD4 mutant Y95V, at pH 6.5 and 30°C) [Jun 2017]; 170 mM-1 s-1 for 4-coumaryl aldehyde (wild type isoform CAD2, at pH 6.5 and 30°C) [Jun 2017]; 180 mM-1 s-1 for sinapyl aldehyde (isoform CAD4 mutant L119W/G301F, at pH 6.5 and 30°C) [Jun 2017]; 200 mM-1 s-1 for sinapyl aldehyde (isoform CAD4 mutant Y288P, at pH 6.5 and 30°C) [Jun 2017]; 220 mM-1 s-1 for coniferyl aldehyde (isoform CAD4 mutant L119W, at pH 6.5 and 30°C) [Jun 2017]; 310 mM-1 s-1 for sinapyl aldehyde (isoform CAD4 mutant G301F, at pH 6.5 and 30°C) [Jun 2017]; 360 mM-1 s-1 for sinapyl aldehyde (isoform CAD4 mutant Y95V, at pH 6.5 and 30°C) [Jun 2017]; 370 mM-1 s-1 for 4-coumaryl aldehyde (isoform CAD4 mutant L119W/G301F, at pH 6.5 and 30°C) [Jun 2017]; 380 mM-1 s-1 for sinapyl aldehyde (wild type isoform CAD4, at pH 6.5 and 30°C) [Jun 2017]; 530 mM-1 s-1 for sinapyl aldehyde (wild type isoform CAD2, at pH 6.5 and 30°C) [Jun 2017]
kcat/KM in Sorghum bicolor: 920 mM-1 s-1 for coniferyl aldehyde (isoform CAD4 mutant L119W/G301F, at pH 6.5 and 30°C) [Jun 2017]
Source tissue in Sorghum bicolor: stem (mRNA is more abundant in the lower stem than in the upper stem) [Tsuruta 2007]; internode (Bmr6 expression in young internodes is significantly higher than CAD4 for all genotypes) [Sattler 2009]; internode (Bmr6 expression in young internodes is significantly higher than CAD4 for all genotypes, but only 4fold to 5fold higher in bmr6 and bmr6 bmr12 internodes. Bmr6 expression is significantly decreased in bmr6 and bmr6 bmr12 compared to the wild-type and bmr12, 20fold and 15fold, respectively) [Sattler 2009]; polymorphic restriction site is present in the near-isogenic lines Atlas bmr6, RTx430 bmr6, and Wheatland bmr6 and is absent from wild-type Atlas, RTx430, and Wheatland [Sattler 2009]
Variants in Sorghum bicolor: Q132Stop (mutation responsible for the bmr6 phenotype. Mutation leads to significant reduction in all three main lignin subunits, H-, G-, and S-lignin of 4.8-, 7.3-, and 17.7fold, respectively, relative to the wild type. Lignin subunits S-indene and G-indene are elevated 9.5- and 8.3fold, respectively, in bmr6 relative to the wild type) [Sattler 2009]; A278V (the isoform CAD4 mutant shows strongly decreased catalytic efficiency compared to the wild type enzyme) [Jun 2017]; G301F (the isoform CAD4 mutant enzyme displays slightly elevated Km values for 4-coumaryl aldehyde but decreased Km for coniferyl aldehyde compared with those values of wild type. The mutant becomes more dedicated toward sinapyl aldehyde, with substantially decreased efficiency for coniferyl aldehyde compared to the wild type enzyme) [Jun 2017]; L119W (the isoform CAD4 mutant displays a slightly reduced Km value for both 4-coumaryl aldehyde and coniferyl aldehyde compared to the wild type enzyme. The mutant becomes more efficient toward coniferaldehyde due to the very small Km value, with substantially decreased efficiency for both sinapyl aldehyde and 4-coumaryl aldehyde) [Jun 2017]; L119W/G301F (the isoform CAD4 double mutant displays its substrate preference in the order coniferyl aldehyde over 4-coumaryl aldehyde over sinapyl aldehyde, with higher catalytic efficiency than that of wild type enzyme. The mutant displays 10 and 800fold increases in its catalytic efficiency for coniferyl aldehyde and 4-coumaryl aldehyde, respectively, and a 50% decrease in catalytic efficiency for sinapyl aldehyde as compared to the wild type enzyme) [Jun 2017]; W58L (the isoform CAD4 mutant enzyme displays slightly elevated Km values for 4-coumaryl aldehyde but decreased Km for coniferyl aldehyde compared with those values of wild type) [Jun 2017]; Y288P (the isoform CAD4 mutant becomes more dedicated toward sinapyl aldehyde, with substantially decreased efficiency for coniferyl aldehyde compared to the wild type enzyme) [Jun 2017]; Y95V (the isoform CAD4 mutant shows decreased catalytic efficiency compared to the wild type enzyme) [Jun 2017]
Subunits in Sorghum bicolor: x * 38655, calculated [Tsuruta 2007]
Molecular weight in Sorghum bicolor: 38655 Da (x * 38655, calculated) [Tsuruta 2007]
pI in Sorghum bicolor: 5.8 (calculated) [Tsuruta 2007]
Crystal structure in Sorghum bicolor: isoform CAD4, hanging drop vapor diffusion method, using 2% (v/v) tacsimate, pH 7.0, 5% (v/v) 2-propanol, 0.1 M imidazole, pH 7.0, and 8% (w/v) polyethylene glycol 3350 [Jun 2017]
Cloning in Sorghum bicolor: entire coding regions of CAD4 cloned into the pET30a vector and expressed in Escherichia coli Rossetta R2 cells [Sattler 2009]; expression in Escherichia coli [Sattler 2009]; expressed in Escherichia coli Rosetta cells [Jun 2017]
Purification in Sorghum bicolor: by affinity purification on a nickel column [Sattler 2009]; recombinant enzyme [Sattler 2009]; Ni-NTA agarose column chromatography and Mono Q column chromatography [Jun 2017]
Names used in Sorghum bicolor: Bmr6 [Sattler 2009]; brown midrib6 [Sattler 2009]; CAD2 [Sattler 2009]; CAD4 [Sattler 2009]; cinnamyl alcohol dehydrogenase [Sattler 2009, Jun 2017]; CAD2 (isoform) [Jun 2017]; CAD4 (isoform) [Jun 2017]

Protein in Leucaena leucocephala: B5TR18 [Pandey 2011]; cv. K-29, from the garden of Department of Biochemistry, Lucknow University, India [Pandey 2014]; CAD (B5AR58) (cv. K-636) [Patel 2014]
Natural substrates and products in Leucaena leucocephala: cinnamaldehyde + NADPH + H+ <=> cinnamyl alcohol + NADP+ [Pandey 2014]; coniferyl aldehyde + NADPH + H+ <=> coniferyl alcohol + NADP+ (the forward reaction is the physiological reaction) [Pandey 2014]; sinapyl aldehyde + NADPH + H+ <=> sinapyl alcohol + NADP+ [Pandey 2014, Patel 2014]; cinnamyl alcohol + NADP+ <=> cinnamaldehyde + NADPH + H+ [Patel 2014]; coniferyl alcohol + NADP+ <=> coniferyl aldehyde + NADPH + H+ [Patel 2014]; p-coumaryl alcohol + NADP+ <=> p-coumaryl aldehyde + NADPH + H+ [Patel 2014]; sinapyl alcohol + NADP+ <=> sinapyl aldehyde + NADPH + H+ [Patel 2014]
Substrates and products in Leucaena leucocephala: cinnamyl alcohol + NADP+ -> cinnamyl aldehyde + NADPH + H+ [Pandey 2011]; coniferyl alcohol + NADP+ -> coniferyl aldehyde + NADPH + H+ [Pandey 2011]; sinapyl alcohol + NADP+ -> sinapyl aldehyde + NADPH + H+ [Pandey 2011]; cinnamyl alcohol + NADP+ <=> cinnamaldehyde + NADPH + H+ [Pandey 2014]; coniferyl alcohol + NADP+ <=> coniferyl aldehyde + NADPH + H+ [Pandey 2014]; coniferyl aldehyde + NADPH + H+ <=> coniferyl alcohol + NADP+ [Pandey 2014, Patel 2014]; no activity with methanol and ethanol as alcoholic substrates [Pandey 2014]; p-coumaryl alcohol + NADP+ <=> p-coumaryl aldehyde + NADPH + H+ [Pandey 2014]; sinapyl alcohol + NADP+ <=> sinapyl aldehyde + NADPH + H+ [Pandey 2014]; cinnamaldehyde + NADPH + H+ <=> cinnamyl alcohol + NADP+ [Patel 2014]; the enzyme shows broad substrate specificity, LlCAD2 shows significant activity against cinnamyl substrates, but is almost inactive against aliphatic and other benzyl compounds. Possible involvement of histidine at the active site. Low activity with benzaldehyde, anisaldehyde, vanillin, and syringaldehyde. No or very poor activity with formaldehyde, acetaldehyde, propionaldehyde, and butryaldehyde [Patel 2014]; p-coumaryl aldehyde + NADPH + H+ <=> p-coumaryl alcohol + NADP+ [Patel 2014]; sinapyl aldehyde + NADPH + H+ <=> sinapyl alcohol + NADP+ (preferred substrate) [Patel 2014]
Cofactors in Leucaena leucocephala: NADP+ [Pandey 2014, Patel 2014]; NADPH [Pandey 2014, Patel 2014]; the enzyme is highly cofactor specific and is active only in presence of NADP(H), exhibiting insignificant activity with NAD(H) (up to 3 mM) [Patel 2014]
Metals and ions in Leucaena leucocephala: EDTA (activates at 2.0 mM, Zn2+ treatment leads to the formation of a bigger oligomer of CAD which is catalytically inactive. EDTA treatment prevents the formation of the bigger CAD oligomer and hence increases the CAD activity) [Pandey 2014]; Mg2+ (30% activating at 2.0 mM) [Pandey 2014]; Ca2+ shows no significant effect [Pandey 2014]; Zn2+ (dependent on, zinc-dependent metalloenzyme) [Pandey 2014]; slight activating effect by KCl at 100 mM [Patel 2014]; NaCl (activates 15% at 100 mM) [Patel 2014]; Zn2+ (4 Zn2+ per homodimer, the enzyme is a Zn-metalloenzyme with 4 Zn2+ per dimer. The enzyme is inhibited in presence of externally supplemented Zn2+ ions) [Patel 2014]
Activators (+) in Leucaena leucocephala: DTT (activates 25% at 1 mM) [Patel 2014]
Inhibitors (-) in Leucaena leucocephala: caffeic acid [Pandey 2014]; ferulic acid [Pandey 2014]; no inhibition by salicylic acid [Pandey 2014]; Zn2+ (inhibitory at 2.0 mM, Zn2+ treatment leads to the formation of a bigger oligomer of CAD which is catalytically inactive. EDTA treatment prevents the formation of the bigger CAD oligomer and hence increases the CAD activity) [Pandey 2014]; 1,10-phenanthroline (inhibits 90% at 10 mM) [Patel 2014]; Cs+ [Patel 2014]; CTAB (inhibits 92% at 10 mM) [Patel 2014]; Cu2+ [Patel 2014]; diethyldicarbonate (60% inhibition at 1 mM) [Patel 2014]; EDTA (inhibits 92% at 10 mM) [Patel 2014]; Hg2+ (strong inhibition) [Patel 2014]; Li+ (strong inhibition) [Patel 2014]; poor inhibition by Triton X-100 and Tween 80 at 1%, and by glucose at 20% [Patel 2014]; Ni2+ (strong inhibition) [Patel 2014]; SDS (inhibits 95% at 1%) [Patel 2014]; sucrose (10% inhibition at 20%) [Patel 2014]; Zn2+ (the enzyme is a Zn-metalloenzyme with 4 Zn2+ per dimer. The enzyme is inhibited in presence of externally supplemented Zn2+ ions, strong inhibition) [Patel 2014]
KM in Leucaena leucocephala: 0.0122 mM for cinnamyl alcohol (pH 8.8, 37°C) [Pandey 2011]; 0.0181 mM for coniferyl alcohol (pH 8.8, 37°C) [Pandey 2011]; 0.0238 mM for sinapyl alcohol (pH 8.8, 37°C) [Pandey 2011]; 0.0015 mM for NADPH (pH 6.5, 40°C) [Pandey 2014]; 0.0015 mM for cinnamaldehyde (pH 6.5, 40°C) [Pandey 2014]; 0.0038 mM for cinnamyl alcohol (pH 8.8, 40°C) [Pandey 2014]; 0.0045 mM for coniferyl aldehyde (pH 6.5, 40°C) [Pandey 2014]; 0.005 mM for coniferyl alcohol (pH 8.8, 40°C) [Pandey 2014]; 0.0062 mM for sinapyl alcohol (pH 8.8, 40°C) [Pandey 2014]; 0.0085 mM for NADP+ (pH 8.8, 40°C) [Pandey 2014]; 0.0025 mM for NADPH (pH 6.5, 40°C) [Patel 2014]; 0.0028 mM for sinapyl aldehyde (pH 6.5, 40°C) [Patel 2014]; 0.0035 mM for p-coumaryl aldehyde (pH 6.5, 40°C) [Patel 2014]; 0.0037 mM for coniferyl aldehyde (pH 6.5, 40°C) [Patel 2014]; 0.0057 mM for NADP+ (pH 8.8, 40°C) [Patel 2014]; 0.0059 mM for cinnamaldehyde (pH 6.5, 40°C) [Patel 2014]; 0.0086 mM for sinapyl alcohol (pH 8.8, 40°C) [Patel 2014]; 0.0096 mM for coniferyl alcohol (pH 8.8, 40°C) [Patel 2014]; 0.0113 mM for cinnamyl alcohol (pH 8.8, 40°C) [Patel 2014]
kcat in Leucaena leucocephala: 5.63 s-1 for cinnamaldehyde (pH 6.5, 40°C) [Pandey 2014]; 6.41 s-1 for cinnamyl alcohol (pH 8.8, 40°C) [Pandey 2014]; 8.75 s-1 for coniferyl alcohol (pH 8.8, 40°C) [Pandey 2014]; 9.22 s-1 for NADP+ (pH 8.8, 40°C) [Pandey 2014]; 14.38 s-1 for sinapyl alcohol (pH 8.8, 40°C) [Pandey 2014]; 15.31 s-1 for NADPH (pH 6.5, 40°C) [Pandey 2014]; 16.56 s-1 for coniferyl aldehyde (pH 6.5, 40°C) [Pandey 2014]; 2-3.7 s-1 for coniferyl aldehyde (pH 6.5, 40°C) [Patel 2014]; 16 s-1 for sinapyl alcohol (pH 8.8, 40°C) [Patel 2014]; 16.2 s-1 for cinnamyl alcohol (pH 8.8, 40°C) [Patel 2014]; 16.3 s-1 for coniferyl alcohol (pH 8.8, 40°C) [Patel 2014]; 18 s-1 for cinnamaldehyde (pH 6.5, 40°C) [Patel 2014]; 22.5 s-1 for p-coumaryl aldehyde (pH 6.5, 40°C) [Patel 2014]; 23.3 s-1 for NADP+ (pH 8.8, 40°C) [Patel 2014]; 28.8 s-1 for NADPH (pH 6.5, 40°C) [Patel 2014]; 32.2 s-1 for sinapyl aldehyde (pH 6.5, 40°C) [Patel 2014]
kcat/KM in Leucaena leucocephala: 1090 mM-1 s-1 for NADP+ (pH 8.8, 40°C) [Pandey 2014]; 1690 mM-1 s-1 for cinnamyl alcohol (pH 8.8, 40°C) [Pandey 2014]; 1750 mM-1 s-1 for coniferyl alcohol (pH 8.8, 40°C) [Pandey 2014]; 2320 mM-1 s-1 for sinapyl alcohol (pH 8.8, 40°C) [Pandey 2014]; 3680 mM-1 s-1 for coniferyl aldehyde (pH 6.5, 40°C) [Pandey 2014]; 3750 mM-1 s-1 for cinnamaldehyde (pH 6.5, 40°C) [Pandey 2014]; 10210 mM-1 s-1 for NADPH (pH 6.5, 40°C) [Pandey 2014]; 1400 mM-1 s-1 for cinnamyl alcohol (pH 8.8, 40°C) [Patel 2014]; 1700 mM-1 s-1 for coniferyl alcohol (pH 8.8, 40°C) [Patel 2014]; 1900 mM-1 s-1 for sinapyl alcohol (pH 8.8, 40°C) [Patel 2014]; 3100 mM-1 s-1 for cinnamaldehyde (pH 6.5, 40°C) [Patel 2014]; 4100 mM-1 s-1 for NADP+ (pH 8.8, 40°C) [Patel 2014]; 6400 mM-1 s-1 for coniferyl aldehyde (pH 6.5, 40°C) [Patel 2014]; 6400 mM-1 s-1 for p-coumaryl aldehyde (pH 6.5, 40°C) [Patel 2014]; 11500 mM-1 s-1 for NADPH (pH 6.5, 40°C) [Patel 2014]; 11600 mM-1 s-1 for sinapyl aldehyde (pH 6.5, 40°C) [Patel 2014]
Specific activity in Leucaena leucocephala: 48.74 µmol/min/mg (purified native enzyme, pH 8.8, 40°C) [Pandey 2014]; 37.8 µmol/min/mg (purified recombinant His-tagged enzyme, pH 6.25, 25°C) [Patel 2014]
Function in Leucaena leucocephala: evolution (purified CAD by MALDI-TOF shows a significant homology to alcohol dehydrogenases of MDR superfamily) [Pandey 2014]; physiological function (cinnamyl alcohol dehydrogenase catalyzes the reversible conversion of hydroxycinnamyl aldehydes to their corresponding alcohols, before their oxidative polymerization to lignin, a major constituent of the plant cell wall) [Pandey 2014]; metabolism (enzyme CAD catalyzes the final step in monolignol biosynthesis, leading to lignin formation in plants) [Patel 2014]
Expression in Leucaena leucocephala: presence of Zn2+ is essential for the expression of enzyme, as no expression is observed in absence of Zn2+ [Pandey 2011]
Localisation in Leucaena leucocephala: cell wall [Pandey 2014]
Source tissue in Leucaena leucocephala: xylem [Pandey 2011]; stem [Pandey 2014, Patel 2014]; xylem (secondary) [Pandey 2014]
Subunits in Leucaena leucocephala: x * 39772, calculated, x * 40000, SDS-PAGE [Pandey 2011]; homodimer (2 * 38000, SDS-PAGE) [Pandey 2014]; homodimer (2 * 40000, recombinant His-tagged enzyme, SDS-PAGE) [Patel 2014]; the dimer shows 12 free and 16 totalcysteine residues. Two disulfide linkages can be deduced per dimer from the data, one intra-subunit linkage per subunit, and one non-interchain linkage [Patel 2014]
Molecular weight in Leucaena leucocephala: 39772 Da (x * 39772, calculated, x * 40000, SDS-PAGE) [Pandey 2011]; 40000 Da (x * 39772, calculated, x * 40000, SDS-PAGE) [Pandey 2011]; 38000 Da (2 * 38000, SDS-PAGE) [Pandey 2014]; 76000 Da (gel filtration) [Pandey 2014]; 40000 Da (2 * 40000, recombinant His-tagged enzyme, SDS-PAGE) [Patel 2014]; 80000 Da (gel filtration, recombinant His-tagged enzyme) [Patel 2014]
pH optimum in Leucaena leucocephala: 6.5 (coniferyl aldehyde reduction) [Pandey 2014]; 8.8 (coniferyl alcohol oxidation) [Pandey 2014]; 6.5 (aldehyde reduction) [Patel 2014]; 9 (alcohol oxidation) [Patel 2014]
Temperature optimum in Leucaena leucocephala: 40 °C [Pandey 2014, Patel 2014]
Temperature range in Leucaena leucocephala: 30-42 °C (good activity between 30°C to 42°C with maximum activity at 40°C, beyond which activity declined sharply) [Pandey 2014]
pH stability in Leucaena leucocephala: 7-9 (stable at, half-life is 15 h) [Patel 2014]
Thermal stability in Leucaena leucocephala: 40 °C (stable up to, half-life is 5 h) [Patel 2014]
Stability in Leucaena leucocephala: the enzyme is resistant to osmolytes, reducing agents and non-ionic detergents [Patel 2014]
Crystal structure in Leucaena leucocephala: homology modeling based on structure of Arabidopsis thaliana isoform CAD5. The model reveals a trilobed structure. The two major lobes contribute to constitution of NADP+ binding, catalytic Zn2+ binding and substrate binding domains. The substrate binding pocket is protected by these two major lobes and is in close proximity of catalytic Zn2+ and NADP+ binding domains [Pandey 2011]
Cloning in Leucaena leucocephala: expression in Escherichia coli [Pandey 2011]; gene CAD, recombinant expression of His-tagged enzyme in Escherichia coli strain BL21 (DE3) [Patel 2014]
Purification in Leucaena leucocephala: native enzyme 514.2fold from secondary xylem by ammonium sulfate fractionation, anion exchange chromatography, gel filtration, and affinity chromatography (elution with NADP+) [Pandey 2014]; recombinant His-tagged enzyme 65fold from Escherichia coli strain BL21(DE3) by nickel affinity chromatography, gel filtration, anion exchange chromatography, and again gel filtration [Patel 2014]
Names used in Leucaena leucocephala: CAD [Pandey 2014, Patel 2014]; cinnamyl alcohol dehydrogenase [Pandey 2014, Patel 2014]; LlCAD2 [Patel 2014]

References:
[Tsuruta 2007] Tsuruta, S.; Ebina, M.; Nakagawa, H.; Kawamura, O.; Akashi, R. Isolation and characterization of cDNA encoding cinnamyl alcohol dehydrogenase (CAD) in sorghum (Sorghum bicolor (L.) Moench) (2007), Grassl. Sci., 53, 103-109.
[Sattler 2009] Sattler, S.E.; Saathoff, A.J.; Haas, E.J.; Palmer, N.A.; Funnell-Harris, D.L.; Sarath, G.; Pedersen, J.F. A nonsense mutation in a cinnamyl alcohol dehydrogenase gene is responsible for the Sorghum brown midrib6 phenotype (2009), Plant Physiol., 150, 584-595.
[Pandey 2011] Pandey, B.; Pandey, V.P.; Dwivedi, U.N. Cloning, expression, functional validation and modeling of cinnamyl alcohol dehydrogenase isolated from xylem of Leucaena leucocephala (2011), Protein Expr. Purif., 79, 197-203.
[Pandey 2014] Pandey, B.; Pandey, V.P.; Shasany, A.K.; Dwivedi, U.N. Purification and characterization of a zinc-dependent cinnamyl alcohol dehydrogenase from Leucaena leucocephala, a tree legume (2014), Appl. Biochem. Biotechnol., 172, 3414-3423.
[Patel 2014] Patel, P.; Gupta, N.; Gaikwad, S.; Agrawal, D.C.; Khan, B.M. Leucaena sp. recombinant cinnamyl alcohol dehydrogenase: purification and physicochemical characterization (2014), Int. J. Biol. Macromol., 63, 254-260.
[Jun 2017] Jun, S.Y.; Walker, A.M.; Kim, H.; Ralph, J.; Vermerris, W.; Sattler, S.E.; Kang, C. The enzyme activity and substrate specificity of two major cinnamyl alcohol dehydrogenases in sorghum (Sorghum bicolor), SbCAD2 and SbCAD4 (2017), Plant Physiol., 174, 2128-2145 .